# Wedelolactone
KEGG compound C10541

## Properties
- Formula: C16H10O7
- Exact mass: 314.0427
- Mol weight: 314.25

## Classification
- Lipids > PK  Polyketides > PK12 Flavonoids > PK1209 Coumestan flavonoids
- Phytochemical compounds > Flavonoids > Isoflavonoids > Coumestanes

## Cross-references
- CAS: 524-12-9
- PubChem: 12724
- LIPIDMAPS: LMPK12090046
- KNApSAcK: C00002585
- NIKKAJI: J11.582G
